MNXR149748: phosphatidylcholine 2-acylhydrolase

Reaction: 1-Acyl-sn-glycero-3-phosphocholine (MNXM1107998) + (9Z,12Z)-octadecadienoate (MNXM1108069) = phosphatidylcholine(1+) (MNXM726687) + H2O (WATER)
Not balanced or not checked.
Compounds:
- 1-Acyl-sn-glycero-3-phosphocholine (MNXM1107998; keggC:C04230), C9H20NO7P*, charge 1, SMILES [*]C(=O)OCC(O)COP(=O)(O)OCC[N+](C)(C)C
- (9Z,12Z)-octadecadienoate (MNXM1108069; chebi:30245), C18H31O2, charge -1, SMILES CCCCC/C=C\C/C=C\CCCCCCCC(=O)[O-]
- phosphatidylcholine(1+) (MNXM726687; chebi:49183), C10H19NO8P*2, charge 1, SMILES [*]C(=O)OCC(COP(=O)(O)OCC[N+](C)(C)C)OC([*])=O
- H2O (WATER; mnx:WATER), H2O, charge 0, SMILES [H]O[H]
EC numbers: 3.1.1.4 (phospholipase A2)

The same reaction in each source database:
- KEGG R07064 (phosphatidylcholine 2-acylhydrolase): Phosphatidylcholine + H2O <=> 1-Acyl-sn-glycero-3-phosphocholine + Linoleate
